MNXR179174: aminopeptidase (ala-his)

Reaction: L-alanine + L-histidine = L-ala-L-his + H2O
Not balanced or not checked.
Compounds:
- L-alanine (MNXM1105732; chebi:57972), C3H7NO2, charge 0, SMILES C[C@H]([NH3+])C(=O)[O-]
- L-histidine (MNXM1107769; chebi:57595), C6H9N3O2, charge 0, SMILES [NH3+][C@@H](CC1=CNC=N1)C(=O)[O-]
- L-ala-L-his (MNXM527716; seedM:cpd29697)
- H2O (WATER; mnx:WATER), H2O, charge 0, SMILES [H]O[H]

The same reaction in each source database:
- ModelSEED rxn30239 (aminopeptidase (ala-his); AMPEPAH): H2O + L-ala-L-his = L-Alanine + L-Histidine
